SynGO synapse annotation of F6M3L0
GO-CAM causal activity model. Organism: Lampetra fluviatilis.
Rationale: The authors use the lamprey reticulospinal synapse. They inject an antibody (function blocking) into the pre synapse. They stimulate the neurons for 30 min at 5 Hz to activate SV exo/endocytosis. In the antibody injected neurons there is a large accumulation of clathrin-coated tubules. 15/8/2017 Pim - The lamprey accession was found via Blast of the human EHD1 protein. Experimental description: From the abstract, "We have investigated the role of an EHD1/3 ortholog (l-EHD) in the lamprey giant reticulospinal synapse"
Gene products: F6M3L0

Annotated activities:
1. activity of F6M3L0 [electron microscopy, pharmacological assay: PMID 21957258]
   part of: synaptic vesicle endocytosis [PMID 21957258]